RHEA:38367: tetracycline polyketide synthase

Enzyme classification: EC 2.3.1.260, tetracycline polyketide synthase
Equation: malonamoyl-[OxyC ACP] + 8 malonyl-CoA + 8 H(+) = 18-carbamoyl-3,5,7,9,11,13,15,17-octaoxooctadecanoyl-[OxyC ACP] + 8 CO2 + 8 CoA
Left side:
- malonamoyl-[OxyC ACP]: GENERIC:12748; reactive part O-(S-malonamoylpantetheine-4'-phosphoryl)serine residue (CHEBI:133415)
- 8 x malonyl-CoA [malonyl-CoA(5−)]: CHEBI:57384; formula C24H33N7O19P3S, charge -5; SMILES CC(C)(COP(=O)([O-])OP(=O)([O-])OC[C@H]1O[C@@H](n2cnc3c(N)ncnc32)[C@H](O)[C@@H]1OP(=O)([O-])[O-])[C@@H](O)C(=O)NCCC(=O)NCCSC(=O)CC(=O)[O-]
- 8 x H(+) [hydron]: CHEBI:15378; formula H, charge 1; SMILES [H+]
Right side:
- 18-carbamoyl-3,5,7,9,11,13,15,17-octaoxooctadecanoyl-[OxyC ACP]: GENERIC:12749; reactive part O-[S-(18-carbamoyl-3,5,7,9,11,13,15,17-octaoxooctadecanoyl)pantetheine-4'-phosphoryl]serine residue (CHEBI:133417)
- 8 x CO2 [carbon dioxide]: CHEBI:16526; formula CO2, charge 0; SMILES O=C=O
- 8 x CoA [coenzyme A(4−)]: CHEBI:57287; formula C21H32N7O16P3S, charge -4; SMILES CC(C)(COP(=O)([O-])OP(=O)([O-])OC[C@H]1O[C@@H](n2cnc3c(N)ncnc32)[C@H](O)[C@@H]1OP(=O)([O-])[O-])[C@@H](O)C(=O)NCCC(=O)NCCS
Reaction SMILES (left to right): *N[C@@H](COP(=O)([O-])OCC(C)(C)[C@@H](O)C(=O)NCCC(=O)NCCSC(=O)CC(N)=O)C(*)=O.CC(C)(COP(=O)([O-])OP(=O)([O-])OC[C@H]1O[C@@H](N2C=NC3=C2N=CN=C3N)[C@H](O)[C@@H]1OP(=O)([O-])[O-])[C@@H](O)C(=O)NCCC(=O)NCCSC(=O)CC(=O)[O-].CC(C)(COP(=O)([O-])OP(=O)([O-])OC[C@H]1O[C@@H](N2C=NC3=C2N=CN=C3N)[C@H](O)[C@@H]1OP(=O)([O-])[O-])[C@@H](O)C(=O)NCCC(=O)NCCSC(=O)CC(=O)[O-].CC(C)(COP(=O)([O-])OP(=O)([O-])OC[C@H]1O[C@@H](N2C=NC3=C2N=CN=C3N)[C@H](O)[C@@H]1OP(=O)([O-])[O-])[C@@H](O)C(=O)NCCC(=O)NCCSC(=O)CC(=O)[O-].CC(C)(COP(=O)([O-])OP(=O)([O-])OC[C@H]1O[C@@H](N2C=NC3=C2N=CN=C3N)[C@H](O)[C@@H]1OP(=O)([O-])[O-])[C@@H](O)C(=O)NCCC(=O)NCCSC(=O)CC(=O)[O-].CC(C)(COP(=O)([O-])OP(=O)([O-])OC[C@H]1O[C@@H](N2C=NC3=C2N=CN=C3N)[C@H](O)[C@@H]1OP(=O)([O-])[O-])[C@@H](O)C(=O)NCCC(=O)NCCSC(=O)CC(=O)[O-].CC(C)(COP(=O)([O-])OP(=O)([O-])OC[C@H]1O[C@@H](N2C=NC3=C2N=CN=C3N)[C@H](O)[C@@H]1OP(=O)([O-])[O-])[C@@H](O)C(=O)NCCC(=O)NCCSC(=O)CC(=O)[O-].CC(C)(COP(=O)([O-])OP(=O)([O-])OC[C@H]1O[C@@H](N2C=NC3=C2N=CN=C3N)[C@H](O)[C@@H]1OP(=O)([O-])[O-])[C@@H](O)C(=O)NCCC(=O)NCCSC(=O)CC(=O)[O-].CC(C)(COP(=O)([O-])OP(=O)([O-])OC[C@H]1O[C@@H](N2C=NC3=C2N=CN=C3N)[C@H](O)[C@@H]1OP(=O)([O-])[O-])[C@@H](O)C(=O)NCCC(=O)NCCSC(=O)CC(=O)[O-].[H+].[H+].[H+].[H+].[H+].[H+].[H+].[H+]>>*N[C@@H](COP(=O)([O-])OCC(C)(C)[C@@H](O)C(=O)NCCC(=O)NCCSC(=O)CC(=O)CC(=O)CC(=O)CC(=O)CC(=O)CC(=O)CC(=O)CC(=O)CC(N)=O)C(*)=O.O=C=O.O=C=O.O=C=O.O=C=O.O=C=O.O=C=O.O=C=O.O=C=O.CC(C)(COP(=O)([O-])OP(=O)([O-])OC[C@H]1O[C@@H](N2C=NC3=C2N=CN=C3N)[C@H](O)[C@@H]1OP(=O)([O-])[O-])[C@@H](O)C(=O)NCCC(=O)NCCS.CC(C)(COP(=O)([O-])OP(=O)([O-])OC[C@H]1O[C@@H](N2C=NC3=C2N=CN=C3N)[C@H](O)[C@@H]1OP(=O)([O-])[O-])[C@@H](O)C(=O)NCCC(=O)NCCS.CC(C)(COP(=O)([O-])OP(=O)([O-])OC[C@H]1O[C@@H](N2C=NC3=C2N=CN=C3N)[C@H](O)[C@@H]1OP(=O)([O-])[O-])[C@@H](O)C(=O)NCCC(=O)NCCS.CC(C)(COP(=O)([O-])OP(=O)([O-])OC[C@H]1O[C@@H](N2C=NC3=C2N=CN=C3N)[C@H](O)[C@@H]1OP(=O)([O-])[O-])[C@@H](O)C(=O)NCCC(=O)NCCS.CC(C)(COP(=O)([O-])OP(=O)([O-])OC[C@H]1O[C@@H](N2C=NC3=C2N=CN=C3N)[C@H](O)[C@@H]1OP(=O)([O-])[O-])[C@@H](O)C(=O)NCCC(=O)NCCS.CC(C)(COP(=O)([O-])OP(=O)([O-])OC[C@H]1O[C@@H](N2C=NC3=C2N=CN=C3N)[C@H](O)[C@@H]1OP(=O)([O-])[O-])[C@@H](O)C(=O)NCCC(=O)NCCS.CC(C)(COP(=O)([O-])OP(=O)([O-])OC[C@H]1O[C@@H](N2C=NC3=C2N=CN=C3N)[C@H](O)[C@@H]1OP(=O)([O-])[O-])[C@@H](O)C(=O)NCCC(=O)NCCS.CC(C)(COP(=O)([O-])OP(=O)([O-])OC[C@H]1O[C@@H](N2C=NC3=C2N=CN=C3N)[C@H](O)[C@@H]1OP(=O)([O-])[O-])[C@@H](O)C(=O)NCCC(=O)NCCS
Status: approved, chemically balanced.
Cross-references: MetaCyc RXN-17985; KEGG R11516

Literature: PMID:16597959, PMID:22500899
